Ephrin receptor
Organism: Homo sapiens
Source: UniProt family, subfamily

Members (14):
EPHA1, EPHA10, EPHA2, EPHA3, EPHA4, EPHA5, EPHA6, EPHA7, EPHA8, EPHB1, EPHB2, EPHB3, EPHB4, EPHB6